Pathway: LPS lipid A biosynthesis
Organism: Caldanaerobacter subterraneus subsp. tengcongensis (strain DSM 15242 / JCM 11007 / NBRC 100824 / MB4) (Thermoanaerobacter tengcongensis)

Class: Bacterial outer membrane biogenesis

Member: Bifunctional protein GlmU, gene glmU (TTE2572), UniProt Q8R752, EC 2.7.7.23, 2.3.1.157
  alpha-D-glucosamine 1-phosphate + acetyl-CoA = N-acetyl-alpha-D-glucosamine 1-phosphate + CoA + H(+) [RHEA:13725]
  N-acetyl-alpha-D-glucosamine 1-phosphate + UTP + H(+) = UDP-N-acetyl-alpha-D-glucosamine + diphosphate [RHEA:13509]
  Cofactors: Mg(2+)
  Location: Cytoplasm
  Function: Catalyzes the last two sequential reactions in the de novo biosynthetic pathway for UDP-N-acetylglucosamine (UDP-GlcNAc). The C-terminal domain catalyzes the transfer of acetyl group from acetyl coenzyme A to glucosamine-1-phosphate (GlcN-1-P) to produce N-acetylglucosamine-1-phosphate (GlcNAc-1-P), which is converted into UDP-GlcNAc by the transfer of uridine 5-monophosphate (from uridine 5-triphosphate), a reaction catalyzed by the N-terminal domain.
  Evidence for the pathway: by sequence model
